Pmp22 (MGI:MGI:97631)
Organism: Mus musculus
Type: Gene Ontology causal activity model

Annotated activities:
- Pmp22 acts causally upstream of or within myelination in peripheral nervous system [genetic interaction, mutant phenotype: PMID 12359155, PMID 16436605, PMID 20553714, PMID 22337502, PMID 25014022, PMID 25429154, PMID 25453108, PMID 29315582]
- Pmp22 acts causally upstream of or within adult locomotory behavior [mutant phenotype: PMID 12359155, PMID 25014022]
- Pmp22 acts causally upstream of or within cell adhesion [mutant phenotype: PMID 25429154]
- Pmp22 acts causally upstream of or within autophagy [mutant phenotype: PMID 14627652, PMID 17174099, PMID 25014022]
- Pmp22 acts causally upstream of or within paranodal junction assembly [mutant phenotype: PMID 16436605]
- Pmp22 acts causally upstream of or within Schwann cell differentiation [mutant phenotype: PMID 14627652, PMID 15748170, PMID 25150498, PMID 28108290]
- Pmp22 acts causally upstream of or within proteasomal protein catabolic process [mutant phenotype: PMID 14627652]
- Pmp22 acts causally upstream of or within multicellular organism growth [mutant phenotype: PMID 16436605]
- Pmp22 acts causally upstream of or within neuromuscular junction development, skeletal muscle fiber [mutant phenotype: PMID 25014022]
- Pmp22 acts causally upstream of or within peripheral nervous system development [mutant phenotype: PMID 16436605, PMID 2022965, PMID 22337502]
- Pmp22 acts causally upstream of or within myelination [mutant phenotype: PMID 20731761, PMID 28108290]
- Pmp22 acts causally upstream of or within aggresome assembly [mutant phenotype: PMID 15748170]
- Pmp22 acts causally upstream of or within axon development [mutant phenotype: PMID 20071523]
- Pmp22 acts causally upstream of or within peripheral nervous system neuron axonogenesis [mutant phenotype: PMID 12359155, PMID 25014022]
- Pmp22 acts causally upstream of or within cellular response to unfolded protein [mutant phenotype: PMID 23847051]
- Pmp22 acts causally upstream of or within lipid metabolic process [mutant phenotype: PMID 22337502]
- Pmp22 acts causally upstream of or within neuromuscular process [mutant phenotype: PMID 12359155]
- Pmp22 acts causally upstream of or within response to endoplasmic reticulum stress [mutant phenotype: PMID 23847051]
- Pmp22 acts causally upstream of or within positive regulation of gene expression [mutant phenotype: PMID 16436605]
- Pmp22 acts causally upstream of or within negative regulation of gene expression [mutant phenotype: PMID 23847051]
- Pmp22 acts causally upstream of or within regulation of Schwann cell proliferation [mutant phenotype: PMID 11673320]
- Pmp22 acts causally upstream of or within regulation of glial cell apoptotic process [mutant phenotype: PMID 11673320]
- Pmp22 acts causally upstream of or within adult walking behavior [mutant phenotype: PMID 12359155]
- Pmp22 acts causally upstream of or within immune response [mutant phenotype: PMID 22337502]
- Pmp22 acts causally upstream of or within basement membrane organization [mutant phenotype: PMID 16436605]
- Pmp22 acts causally upstream of or within response to bacterium [expression pattern: PMID 23012479]
- Pmp22 acts causally upstream of or within Schwann cell development [mutant phenotype: PMID 25429154]
- Pmp22 acts causally upstream of or within proteasome-mediated ubiquitin-dependent protein catabolic process [mutant phenotype: PMID 15748170]
- Pmp22 acts causally upstream of or within actin cytoskeleton organization [mutant phenotype: PMID 25429154, PMID 27583434]
- Pmp22 acts causally upstream of or within striated muscle cell differentiation [mutant phenotype: PMID 16436605]
- Pmp22 acts causally upstream of or within vestibular reflex [mutant phenotype: PMID 12359155]
- Pmp22 acts causally upstream of or within fibroblast migration [mutant phenotype: PMID 25429154]
- Pmp22 acts causally upstream of or within gliogenesis [mutant phenotype: PMID 14627652]
- Pmp22 acts causally upstream of or within neuronal action potential propagation [mutant phenotype: PMID 20071523]
- Pmp22 acts causally upstream of or within cellular response to heat [mutant phenotype: PMID 23847051]
- Pmp22 acts causally upstream of or within mating [mutant phenotype: PMID 16436605]
- Pmp22 acts causally upstream of or within regulation of apoptotic signaling pathway [mutant phenotype: PMID 23847051]
- Pmp22 acts causally upstream of or within neuronal action potential [mutant phenotype: PMID 27583434]
- Pmp22 acts causally upstream of or within muscle cell development [mutant phenotype: PMID 28108290]
- Pmp22 acts causally upstream of or within cellular localization [mutant phenotype: PMID 15703401]
- Pmp22 acts causally upstream of or within transmission of nerve impulse [genetic interaction, mutant phenotype: PMID 15363066, PMID 20071523, PMID 20553714, PMID 27583434, PMID 28108290, PMID 29315582]
- Pmp22 acts causally upstream of or within motor behavior [mutant phenotype: PMID 12359155, PMID 16436605]
- Pmp22 acts causally upstream of or within myelin assembly [mutant phenotype: PMID 16405874, PMID 20071523, PMID 20427655, PMID 25453108, PMID 27583434]
- Pmp22 acts causally upstream of or within regulation of inflammatory response [mutant phenotype: PMID 23847051]
- Pmp22 acts causally upstream of or within cholesterol metabolic process [mutant phenotype: PMID 25429154]
- Pmp22 acts causally upstream of or within membrane raft organization [mutant phenotype: PMID 17971504]
- Pmp22 acts causally upstream of or within regulation of gene expression [mutant phenotype: PMID 25429154, PMID 28108290]
- Pmp22 acts causally upstream of or within neuronal ion channel clustering [mutant phenotype: PMID 15703401]
- Pmp22 acts causally upstream of or within lamellipodium assembly [mutant phenotype: PMID 25429154]
- Pmp22 acts causally upstream of or within Schwann cell migration [mutant phenotype: PMID 25429154]
- Pmp22 has protein binding; input Itgb4 [physical interaction: PMID 16436605, PMID 29315582]
- Pmp22 has protein binding; input Itga6 [physical interaction: PMID 16436605]
- Pmp22 has protein binding; input Cdh1 [physical interaction: PMID 27583434]
- Pmp22 has protein-membrane adaptor activity; input Pak1 [mutant phenotype: PMID 27583434]
Other statements:
- Pmp22 (located in cell surface) [direct assay: PMID 16436605]
- Pmp22 (located in compact myelin) [direct assay: PMID 11114256]
- Pmp22 (located in compact myelin) [direct assay: PMID 29315582]
- Pmp22 (located in membrane) [direct assay: PMID 12359155]
- Pmp22 (located in perinuclear region of cytoplasm) [direct assay: PMID 12359155]
- Pmp22 (part of integrin complex) [direct assay: PMID 16436605]
- Pmp22 (part of laminin trimer) [direct assay: PMID 16436605]